MNXR151164: 5-oxopent-3-ene-1,2,5-tricarboxylate carboxy-lyase

Reaction: CO2 + 2-hydroxyhepta-2,4-dienedioic acid = 5-Carboxy-2-oxohept-3-enedioate
Mass and charge balanced.
Compounds:
- CO2 (MNXM13; chebi:16526), CO2, charge 0, SMILES O=C=O
- 2-hydroxyhepta-2,4-dienedioic acid (MNXM727971; chebi:1162), C7H8O5, charge 0, SMILES O=C(O)C/C=C/C=C(\O)C(=O)O
- 5-Carboxy-2-oxohept-3-enedioate (MNXM730307; keggC:C04052), C8H8O7, charge 0, SMILES O=C(O)CC(/C=C\C(=O)C(=O)O)C(=O)O
EC numbers: 4.1.1.68 (5-oxopent-3-ene-1,2,5-tricarboxylate decarboxylase)

The same reaction in each source database:
- KEGG R04380 (5-oxopent-3-ene-1,2,5-tricarboxylate carboxy-lyase): 5-Carboxy-2-oxohept-3-enedioate <=> 2-Hydroxyhepta-2,4-dienedioate + CO2
